Resveratrol
Gallus gallus, Comparative Toxicogenomics Database, MeSH D000077185

Resveratrol results in decreased expression of mRNA:
- HSP90AA1, HSPA2, HSPB1 (PMID 24570423)
- IL1B, RELA, TNF (PMID 25061707)

Resveratrol results in increased expression of mRNA:
- GHR, IGF1 (PMID 25061707)
- HSP90AA1, HSPB1 (PMID 24570423)

Resveratrol results in increased stability of mRNA:
- APOV1 (PMID 26452509)

Resveratrol results in increased activity of protein:
- CAT (PMID 24570423)

Resveratrol results in increased expression of protein:
- IGF1 (PMID 24570423)

Interactions in context:
- Resveratrol binds to and results in decreased activity of AHR protein (PMID 15536054)
- Resveratrol inhibits the reaction [Tetrachlorodibenzodioxin results in increased expression of AHR mRNA] (PMID 15536054)
- Resveratrol inhibits the reaction [Tetrachlorodibenzodioxin results in decreased expression of ALPL mRNA] (PMID 11018766)
- Resveratrol inhibits the reaction [Estradiol results in increased expression of APOV1 mRNA] (PMID 26452509)
- Resveratrol inhibits the reaction [Estradiol results in increased expression of APOV1 protein] (PMID 26452509)
- Resveratrol inhibits the reaction [Tetrachlorodibenzodioxin results in increased expression of CASP3 mRNA] (PMID 15536054)
- Resveratrol inhibits the reaction [Tetrachlorodibenzodioxin results in increased expression of CASP9 mRNA] (PMID 15536054)
- Resveratrol inhibits the reaction [Glucose results in decreased activity of CAT protein] (PMID 26053125)
- Resveratrol inhibits the reaction [sodium arsenite results in decreased expression of CAT mRNA] (PMID 38685251)
- Resveratrol inhibits the reaction [Glucose results in decreased expression of CCND1 protein] (PMID 26053125)
- Resveratrol inhibits the reaction [Glucose results in increased expression of CDKN1A protein] (PMID 26053125)
- Resveratrol inhibits the reaction [Tetrachlorodibenzodioxin results in increased expression of CYP1A1 mRNA] (PMID 15536054)
- Resveratrol binds to and results in decreased activity of FASN protein (PMID 24341420)
- Resveratrol inhibits the reaction [sodium arsenite results in decreased expression of GPX4 mRNA] (PMID 38685251)
- Resveratrol inhibits the reaction [sodium arsenite results in decreased expression of GPX4 protein] (PMID 38685251)
- Resveratrol inhibits the reaction [sodium arsenite results in increased expression of IL1B mRNA] (PMID 38685251)
- Resveratrol inhibits the reaction [sodium arsenite results in decreased expression of NFE2L2 mRNA] (PMID 38685251)
- Resveratrol inhibits the reaction [Glucose results in decreased expression of PAX3 protein] (PMID 26053125)
- Resveratrol inhibits the reaction [sodium arsenite results in increased expression of SLC11A2 mRNA] (PMID 38685251)
- Resveratrol inhibits the reaction [sodium arsenite results in increased expression of SLC11A2 protein] (PMID 38685251)
- Resveratrol inhibits the reaction [sodium arsenite results in decreased expression of SLC40A1 mRNA] (PMID 38685251)
- Resveratrol inhibits the reaction [sodium arsenite results in decreased expression of SLC40A1 protein] (PMID 38685251)
- Resveratrol inhibits the reaction [sodium arsenite results in decreased expression of SOD1 mRNA] (PMID 38685251)
- Resveratrol inhibits the reaction [Tetrachlorodibenzodioxin results in decreased expression of SPP1 mRNA] (PMID 11018766)
- Resveratrol inhibits the reaction [Estradiol results in increased expression of VTG2 mRNA] (PMID 26452509)
- Resveratrol inhibits the reaction [Estradiol results in increased expression of VTG2 protein] (PMID 26452509)

Effects on cell and tissue processes:
- Resveratrol inhibits the reaction [Glucose affects blood vessel development], in Yolk Sac (PMID 26053125)
- Resveratrol inhibits the reaction [sodium arsenite results in decreased erythrocyte homeostasis], in Blood (PMID 38685251)
- Resveratrol affects glutathione metabolic process, in Serum (PMID 24570423)
- Resveratrol inhibits the reaction [Glucose results in decreased glutathione peroxidase activity], in Embryonic Structures (PMID 26053125)
- Resveratrol inhibits the reaction [sodium arsenite results in decreased iron ion homeostasis], in Brain (PMID 38685251)
- Resveratrol inhibits the reaction [sodium arsenite results in decreased leukocyte homeostasis], in Blood (PMID 38685251)
- Resveratrol inhibits the reaction [Glucose results in increased lipid catabolic process], in Embryonic Structures (PMID 26053125)
- Resveratrol affects negative regulation of apoptotic process, in Immune System (PMID 25061707)
- Resveratrol affects negative regulation of cell population proliferation, in Immune System (PMID 25061707)
- Resveratrol inhibits the reaction [[sodium arsenite results in decreased expression of NFE2L2 mRNA] which results in increased negative regulation of ferroptosis], in Brain (PMID 38685251)
- Resveratrol inhibits the reaction [sodium arsenite results in decreased negative regulation of glutathione biosynthetic process], in Brain (PMID 38685251)
- Resveratrol affects positive regulation of catalase activity, in Serum (PMID 24570423)
- Resveratrol inhibits the reaction [sodium arsenite results in increased positive regulation of ferroptosis], in Brain (PMID 38685251)
- Resveratrol affects positive regulation of glutathione peroxidase activity, in Serum (PMID 24570423)
- Resveratrol affects positive regulation of immune response (PMID 25061707)
- Resveratrol inhibits the reaction [sodium arsenite results in increased positive regulation of lipid catabolic process], in Brain (PMID 38685251)
- Resveratrol inhibits the reaction [sodium arsenite results in increased positive regulation of neuroinflammatory response], in Brain (PMID 38685251)
- Resveratrol affects positive regulation of superoxide dismutase activity, in Serum (PMID 24570423)
- Resveratrol inhibits the reaction [Glucose results in increased reactive oxygen species biosynthetic process], in Embryonic Structures (PMID 26053125)
- Resveratrol affects regulation of cell population proliferation, in Thymus Gland (PMID 25061707)
- Resveratrol affects regulation of cellular response to heat, in Serum (PMID 24570423)
- Resveratrol affects response to oxidative stress, in Serum (PMID 24570423)
- Resveratrol inhibits the reaction [Glucose results in decreased superoxide dismutase activity], in Embryonic Structures (PMID 26053125)
